ADP-L-glycero-beta-D-manno-heptose biosynthesis in Pseudomonas fluorescens (strain ATCC BAA-477 / NRRL B-23932 / Pf-5)

Class: Nucleotide-sugar biosynthesis

Sub-pathway: ADP-L-glycero-beta-D-manno-heptose from D-glycero-beta-D-manno-heptose 7-phosphate
Step 1 of 4: Bifunctional protein HldE, gene hldE (PFL_0530), UniProt Q4KJA9, EC 2.7.1.167, 2.7.7.70
  D-glycero-beta-D-manno-heptose 7-phosphate + ATP = D-glycero-beta-D-manno-heptose 1,7-bisphosphate + ADP + H(+) [RHEA:27473]
  D-glycero-beta-D-manno-heptose 1-phosphate + ATP + H(+) = ADP-D-glycero-beta-D-manno-heptose + diphosphate [RHEA:27465]
  Function: Catalyzes the phosphorylation of D-glycero-D-manno-heptose 7-phosphate at the C-1 position to selectively form D-glycero-beta-D-manno-heptose-1,7-bisphosphate.
  Function: Catalyzes the ADP transfer from ATP to D-glycero-beta-D-manno-heptose 1-phosphate, yielding ADP-D-glycero-beta-D-manno-heptose.
  Evidence for the pathway: by sequence model
Step 3 of 4: Bifunctional protein HldE, gene hldE (PFL_0530), UniProt Q4KJA9, EC 2.7.1.167, 2.7.7.70
  D-glycero-beta-D-manno-heptose 7-phosphate + ATP = D-glycero-beta-D-manno-heptose 1,7-bisphosphate + ADP + H(+) [RHEA:27473]
  D-glycero-beta-D-manno-heptose 1-phosphate + ATP + H(+) = ADP-D-glycero-beta-D-manno-heptose + diphosphate [RHEA:27465]
  Evidence for the pathway: by sequence model
